importazole
organism not stated, Comparative Toxicogenomics Database, MeSH C568452

Interactions in context:
- importazole binds to and results in decreased activity of KPNB1 protein (PMID 21469738)
- importazole results in decreased activity of [KPNB1 protein binds to RAN protein] (PMID 21469738)
